IL12(A-B)
Signalling relations curated in SPIKE. Organism: Homo sapiens.
Human interleukin-12 (IL-12, p70) is an early pro-inflammatory cytokine, comprising two disulfide-linked subunits, p35 and p40

Complex with members: IL12A, IL12B